AP-2 Adaptor complex, alpha2 variant
Organism: Mus musculus
Complex Portal accession: CPX-5153
Also called: AP-2 complex; AP-2 complex, alpha-C variant; AP-2 complex, alpha-2 variant; Adaptor protein complex 2
Assembly: Heterotetramer

Adaptor complex that links clathrin to the membrane surface of a vesicle, and the cargo receptors during receptor/clathrin mediated endocytosis. Together with CLASP proteins (a family of microtubule-associated proteins involved in attachment of microtubules to the cell cortex), it binds to the phosphatidylinositol 4,5-bisphosphate (PIP2) moieties of the inner side of the plasma membrane, recognizes LL and Y-X-X-Phi (Phi = hydrophobic residue) endocytosis signal motifs within the cytosolic tails of transmembrane cargo molecules and serves as a cargo receptor to selectively sort the membrane proteins involved in receptor-mediated endocytosis. It also seems to play a role in the recycling of synaptic vesicle membranes from the presynaptic surface.

Properties: Member of the adaptor protein (AP) complex family, which includes AP-1, AP-2, AP-3, AP-4 and AP-5 complex. All AP complexes are made of four different types of adaptin chains: one small sigma chain; one medium mu chain; and two large chains, a beta and gamma in AP-1, alpha in AP-2, delta in AP-3, epsilon in AP-4 and zeta in AP-5. AP complexes also share similar structure, constituted of an 90 x 70 x 70 A globular core or head flanked by two approximately 30 A globular appendages or ears. The stalk or hinge that joins the head to the ears is thought to be flexible because the disposition of the ears with respect to the head can vary.

Gene Ontology: AP-2 adaptor complex (GO:0030122); vesicle-mediated transport (GO:0016192); clathrin binding (GO:0030276); cargo adaptor activity (GO:0140312); clathrin-dependent endocytosis (GO:0072583); postsynaptic neurotransmitter receptor internalization (GO:0098884); cytoplasmic side of plasma membrane (GO:0009898)

Components:
- Ap2a2 (AP-2 complex subunit alpha-2, UniProt P17427), 1 copy
- Ap2s1 (AP-2 complex subunit sigma, UniProt P62743), 1 copy
- Ap2m1 (AP-2 complex subunit mu, UniProt P84091), 1 copy
- Ap2b1 (AP-2 complex subunit beta, UniProt Q9DBG3), 1 copy

Evidence: biological system reconstruction evidence based on inference from background scientific knowledge used in manual assertion (ECO:0005547)
References: PMID 29184887, PMID 10611976, PMID 31671891